1-deoxy-D-xylulose 5-phosphate biosynthesis in Brucella abortus biovar 1 (strain 9-941)

Class: Metabolic intermediate biosynthesis

Sub-pathway: 1-deoxy-D-xylulose 5-phosphate from D-glyceraldehyde 3-phosphate and pyruvate
Step 1 of 1: 1-deoxy-D-xylulose-5-phosphate synthase, gene dxs (BruAb1_0458), UniProt Q57ET1, EC 2.2.1.7
  D-glyceraldehyde 3-phosphate + pyruvate + H(+) = 1-deoxy-D-xylulose 5-phosphate + CO2 [RHEA:12605]
  Cofactors: Mg(2+), thiamine diphosphate
  Function: Catalyzes the acyloin condensation reaction between C atoms 2 and 3 of pyruvate and glyceraldehyde 3-phosphate to yield 1-deoxy-D-xylulose-5-phosphate (DXP).
  Evidence for the pathway: by sequence model
